Curated chemical-gene interactions, Comparative Toxicogenomics Database
Organism: Mus musculus

Interactions in context:
- the compound inhibits the reaction [APC protein affects the abundance of Malondialdehyde] (PMID 15063141)

Effects on cell and tissue processes:
- the compound inhibits the reaction [Peroxynitrous Acid results in increased apoptotic process], in Thymocytes, Cells, Cultured (PMID 12477967)
- the compound inhibits the reaction [Peroxynitrous Acid results in decreased cellular metabolic process], in Thymocytes, Cells, Cultured (PMID 12477967)
- the compound inhibits the reaction [[APC protein affects lipid catabolic process] which affects the abundance of Malondialdehyde], in Intestines (PMID 15063141)
- the compound inhibits the reaction [[Streptozocin results in increased lipid catabolic process] which results in increased abundance of Malondialdehyde], in Pancreas (PMID 12477967)
- the compound inhibits the reaction [Peroxynitrous Acid results in increased necrotic cell death], in Thymocytes, Cells, Cultured (PMID 12477967)
- the compound inhibits the reaction [[Streptozocin results in increased peptidyl-tyrosine modification] which results in increased abundance of 3-nitrotyrosine], in Pancreas (PMID 12477967)
- the compound inhibits the reaction [Streptozocin inhibits the reaction [Acetylcholine results in increased vasodilation]], in Endothelium (PMID 12477967)

Compound: FeCl tetrakis-2-(triethyleneglycolmonomethylether)pyridylporphyrin (MeSH C471469)
